Pathway figure: Intestinal cholesterol absorption is a multistep process regulated by multiple genes
Paper: Prevention of cholesterol gallstones by inhibiting hepatic biosynthesis and intestinal absorption of cholesterol. Helen H Wang, et al. Eur J Clin Invest. ;43(4):413-426. PMC3996849, F3
Possible Homo sapiens genes, matched automatically to the figure's text: ACAT2, NPC1L1, HMGCR, MTTP, ABCG8, ABCG5, ACY1, TG

Caption: Intestinal cholesterol absorption is a multistep process regulated by multiple genes. These intracellular events could also exert major influences on the regulation of cholesterol absorption. This provides multiple therapeutic targets for inhibiting cholesterol absorption by drugs: (1) the bile acid sequestrants; (2) specific lipase inhibitors; (3) intestinal NPC1L1 inhibitors; (4) intestinal ABCG5/G8 inhibitors; and (5) intestinal ACAT inhibitors. Ezetimibe is a highly selective intestinal cholesterol absorption inhibitor. It can effectively and potently prevent the absorption of cholesterol by inhibiting the uptake of dietary and biliary cholesterol across the brush border membrane of the enterocyte through the NPC1L1 pathway. Ezetimibe provides a novel strategy for the prevention of not only hypercholesterolemia, but also cholesterol gallstones. Abbreviations: ABC, ATP-binding cassette (transporter); ACAT2, acyl-CoA:cholesterol acyltransferase isoform 2; APO, apolipoprotein; DG, diacylglycerol; FA, fatty acids; FABP, fatty acid binding protein; FATP4, fatty acid transport protein 4; α-GP, α-glycerophosphate; HMGCR, 3-hydroxy-3-methylglutaryl-CoA reductase; MG, monoacylglycerol; MTTP, microsomal triglyceride transfer protein; NPC1L1, Niemann47 Pick C1-like 1 protein; PA, phosphatidic acid; PL, phospholipids; SER, smooth endoplasmic reticulum; TG, triacylglycerol. Reproduced with modifications and with permission from De Bari O, Neuschwander-Tetri BA, Liu M, Portincasa P, Wang DQ-H. Ezetimibe: its novel effects on the prevention and the treatment of cholesterol gallstones and nonalcoholic fatty liver disease. Journal of Lipids. 2012; 2012: 302847-63. See text for details.
